KEGG enrichment of 249 DEGs identified between chemotherapy sensitive and insensitive OC
Identification of the key genes associated with chemotherapy sensitivity in ovarian cancer patients. Hui Zheng, et al. Cancer Med. 2020 Jul;9(14):5200-5209. PMC7367617, FIGURE 3

KEGG enrichment of 249 DEGs identified between chemotherapy sensitive and insensitive OC. (A) MAPK signaling pathway including RASGRF1, MAPT, FOS, FOSB, DUSP family, JUN, JUND, JUNB, NR4A1, and GADD45G. (B) ERBB signaling pathway including NRG1, EREG, HBEGF, PAK3, and JUN. (C) IL17 signaling pathway including JUN, JUND, JUNB, FOS, FOSB, S100A7, CXCL2/3, and MUC5B. (D) TNF signaling pathway, including JUN, JUND, JUNB, FOS, FOSB, CXCL2/3, LTA, and SOCS3. Common DEGs in chemotherapy sensitivity group and ovarian cancer occurring group were shown by red letter

Text mining of the figure suggests these Homo sapiens genes: MAPT, FOS, JUN, HBEGF, GADD45G, TNF, CXCL2, CXCL3, LTA, SOCS3
